lncRNA-HUR1 suppresses the intrinsic apoptosis pathway by inhibiting PARP-1 cleavage, leading to HCC cell proliferation
PARP-1 in liver diseases: Molecular mechanisms, therapeutic potential and emerging clinical applications (Review). Kaipeng Hu, et al. Mol Med Rep. 2025 Dec;32(6). PMC12486748, F1

lncRNA-HUR1 suppresses the intrinsic apoptosis pathway by inhibiting PARP-1 cleavage, leading to HCC cell proliferation. HCC, hepatocellular carcinoma; lnc, long non-coding; PARP-1, poly(ADP-ribose) polymerase-1
